HSP90B1 (Homo sapiens): relations recorded in PhosphoSitePlus

HSP90B1 has its phosphorylation controlled by MAP3K7 [PMID 21712546, 27482120].